# HDAC11-VDR complex

Organism: Homo sapiens
Source: CORUM
Cell line: human intestinal epithelial cell line, T84 cells
Purification: western blot; chromatin immunoprecipitation assay
Reference: PMID 28938596

Vitamin D3 induces vitamin D receptor and HDAC11 binding to relieve the promoter of the tight junction proteins. The complex was markedly decreased in a VitD-deficient environment. The interaction between VDR and HDAC11 plays a crucial role in the maintenance of the epithelial barrier integrity (PMID: 28938596).

Subunits (2):
- HDAC11 (histone deacetylase 11): Histone deacetylase 11
- VDR (vitamin D receptor): Vitamin D3 receptor

Functions: regulation of DNA-templated transcription; response to vitamin D; histone deacetylase binding
